EC 3.1.1.7: acetylcholinesterase (BRENDA) (part 7 of 17)

Papandreou, M.A.; Dimakopoulou, A.; Linardaki, Z.I.; Cordopatis, P.; Klimis-Zacas, D.; Margarity, M.; Lamari, F.N. Effect of a polyphenol-rich wild blueberry extract on cognitive performance of mice, brain antioxidant markers and acetylcholinesterase activity (2009), Behav. Brain Res., 198, 352-358.
Organisms: Mus musculus
Protein: male Balb-c mice
Substrates and products: S-acetylthiocholine + H2O -> acetate + thiocholine (detection with 5,5'-dithio-bis-2-nitrobenzoic acid, i.e. DTNB)
Inhibitors (-): galanthamine; blueberry polyphenols, as gallic acid equivalents, directly inhibit AChE to 64-66% reduced activity of the detergent soluble and the salt soluble enzyme, respectively
Source tissue: brain
pH optimum: 8 (assay at)
Names used: AChE

Weiner, L.; Shnyrov, V.L.; Konstantinovskii, L.; Roth, E.; Ashani, Y.; Silman, I. Stabilization of Torpedo californica acetylcholinesterase by reversible inhibitors (2009), Biochemistry, 48, 563-574.
Organisms: Tetronarce californica
Inhibitors (-): BW284c51 (a reversible elongated gorge-spanning inhibitor, which bridges the two sites, the anionic subsite at the bottom of the active-site gorge and the peripheral anionic site at the entrance to the gorge); decamethonium (a reversible elongated gorge-spanning inhibitor, which bridges the two sites, the anionic subsite at the bottom of the active-site gorge and the peripheral anionic site at the entrance to the gorge); edrophonium (a reversible active-site directed inhibitor, which interacts with the catalytic anionic subsite, at the bottom of the active-site gorge); propidium (a reversible peripheral anionic site inhibitor, which interacts with a site at the entrance to the gorge); tacrine (a reversible active-site directed inhibitor, which interacts with the catalytic anionic subsite, at the bottom of the active-site gorge); tubocurarine (a reversible peripheral anionic site inhibitor, which interacts with a site at the entrance to the gorge)
Ki: inhibition kinetics and thermodynamics, overview
Localisation: the enzyme is glycosylphosphatidylinositol-anchored
Source tissue: electric organ
Subunits: dimer; interaction between the two subdomains of the enzyme and ligands involved, overview
pH optimum: 7 (assay at)
Temperature optimum: 23 °C (assay at)
Purification: native enzyme from electric organ by affinity chromatography
Names used: AChE

Hirasawa, Y.; Kato, E.; Kobayashi, J.; Kawahara, N.; Goda, Y.; Shiro, M.; Morita, H. Lycoparins A-C, new alkaloids from Lycopodium casuarinoides inhibiting acetylcholinesterase (2008), Bioorg. Med. Chem., 16, 6167-6171.
Organisms: Bos taurus
Inhibitors (-): lycoparin C (an alkaloid from Lycopodium casuarinoides, NMR structure determination and analysis, overview); lycoparin A and lycoparin B, alkaloids from Lycopodium casuarinoides, are not inhibitory, NMR structure determination and analysis, overview
IC50: 0.025 mM for lycoparin C
Source tissue: erythrocyte

Shen, Y.; Sheng, R.; Zhang, J.; He, Q.; Yang, B.; Hu, Y. 2-Phenoxy-indan-1-one derivatives as acetylcholinesterase inhibitors: a study on the importance of modifications at the side chain on the activity (2008), Bioorg. Med. Chem., 16, 7646-7653.
Organisms: Rattus norvegicus
Substrates and products: S-acetylthiocholine iodide + H2O -> acetate + thiocholine iodide (detection with 5,5'-dithio-bis-2-nitrobenzoic acid, i.e. DTNB)
Inhibitors (-): 2-(3-(2-(diethylamino)ethyl)phenoxy)-5,6-dimethoxyindan-1-one; 2-(3-(2-(ethyl(methyl)amino)ethyl)phenoxy)-5,6-dimethoxy-indan-1-one; 2-(3-(3-(diethylamino)propanoyl)phenoxy)-5,6-dimethoxy-indan-1-one; 2-(4-(2-(diethylamino)acetyl)phenoxy)-5,6-dimethoxyindan-1-one; 2-(4-(2-(diethylamino)ethyl)phenoxy)-5,6-dimethoxyindan-1-one; 2-(4-(2-(ethyl(methyl)amino)acetyl)phenoxy)-5,6-dimethoxy-indan-1-one; 2-(4-(2-(ethyl(methyl)amino)ethyl)phenoxy)-5,6-dimethoxy-indan-1-one; 2-(4-(3-(diethylamino)propanoyl)phenoxy)-5,6-dimethoxy-indan-1-one (displays neuroprotective effect against H2O2-induced cell death); 2-(4-(3-(diethylamino)propyl)phenoxy)-5,6-dimethoxyindan-1-one; 2-(4-(3-(ethyl(methyl)amino)propanoyl)phenoxy)-5,6-dimethoxy-indan-1-one; 2-(4-(4-(diethylamino)butanoyl)phenoxy)-5,6-dimethoxy-indan-1-one; 2-(4-(4-(diethylamino)butyl)phenoxy)-5,6-dimethoxyindan-1-one; 2-(4-(4-(ethyl(methyl)amino)butanoyl)phenoxy)-5,6-dimethoxy-indan-1-one; 5,6-dimethoxy-2-(3-(2-(piperidin-1-yl)ethyl)phenoxy)-indan-1-one; 5,6-dimethoxy-2-(3-(2-(pyrrolidin-1-yl)ethyl)phenoxy)-indan-1-one; 5,6-dimethoxy-2-(3-(3-(pyrrolidin-1-yl)propanoyl)phenoxy)-indan-1-one; 5,6-dimethoxy-2-(4-(2-(piperidin-1-yl)acetyl)phenoxy)-indan-1-one; 5,6-dimethoxy-2-(4-(2-(piperidin-1-yl)ethyl)phenoxy)-indan-1-one; 5,6-dimethoxy-2-(4-(2-(pyrrolidin-1-yl)acetyl)phenoxy)-indan-1-one; 5,6-dimethoxy-2-(4-(2-(pyrrolidin-1-yl)ethyl)phenoxy)-indan-1-one; 5,6-dimethoxy-2-(4-(3-(piperidin-1-yl)propanoyl)phenoxy)-indan-1-one; 5,6-dimethoxy-2-(4-(3-(piperidin-1-yl)propyl)phenoxy)-indan-1-one; 5,6-dimethoxy-2-(4-(3-(pyrrolidin-1-yl)propanoyl)phenoxy)-indan-1-one; 5,6-dimethoxy-2-(4-(3-(pyrrolidin-1-yl)propyl)phenoxy)-indan-1-one; 5,6-dimethoxy-2-(4-(4-(piperidin-1-yl)butanoyl)phenoxy)-indan-1-one; 5,6-dimethoxy-2-(4-(4-(pyrrolidin-1-yl)butanoyl)phenoxy)-indan-1-one; 5,6-dimethoxy-2-(4-(4-(pyrrolidin-1-yl)butyl)phenoxy)-indan-1-one; donepezil
IC50: 0.00000078 mM for 2-(4-(3-(diethylamino)propanoyl)phenoxy)-5,6-dimethoxy-indan-1-one (pH 7.4, 37°C); 0.00000185 mM for 2-(4-(3-(ethyl(methyl)amino)propanoyl)phenoxy)-5,6-dimethoxy-indan-1-one (pH 7.4, 37°C); 0.00000373 mM for 5,6-dimethoxy-2-(4-(2-(pyrrolidin-1-yl)ethyl)phenoxy)-indan-1-one (pH 7.4, 37°C); 0.00000416 mM for 5,6-dimethoxy-2-(4-(3-(pyrrolidin-1-yl)propanoyl)phenoxy)-indan-1-one (pH 7.4, 37°C); 0.00000502 mM for 5,6-dimethoxy-2-(4-(2-(piperidin-1-yl)ethyl)phenoxy)-indan-1-one (pH 7.4, 37°C); 0.00000516 mM for 2-(4-(2-(ethyl(methyl)amino)ethyl)phenoxy)-5,6-dimethoxy-indan-1-one (pH 7.4, 37°C); 0.0000173 mM for 5,6-dimethoxy-2-(4-(3-(piperidin-1-yl)propanoyl)phenoxy)-indan-1-one (pH 7.4, 37°C); 0.0000268 mM for donepezil (pH 7.4, 37°C); 0.0000316 mM for 2-(4-(2-(ethyl(methyl)amino)acetyl)phenoxy)-5,6-dimethoxy-indan-1-one (pH 7.4, 37°C); 0.0000376 mM for 2-(4-(4-(ethyl(methyl)amino)butanoyl)phenoxy)-5,6-dimethoxy-indan-1-one (pH 7.4, 37°C); 0.0000406 mM for 2-(4-(4-(diethylamino)butanoyl)phenoxy)-5,6-dimethoxy-indan-1-one (pH 7.4, 37°C); 0.0000421 mM for 2-(4-(2-(diethylamino)ethyl)phenoxy)-5,6-dimethoxyindan-1-one (pH 7.4, 37°C); 0.000062 mM for 5,6-dimethoxy-2-(4-(4-(pyrrolidin-1-yl)butanoyl)phenoxy)-indan-1-one (pH 7.4, 37°C); 0.000209 mM for 5,6-dimethoxy-2-(4-(3-(pyrrolidin-1-yl)propyl)phenoxy)-indan-1-one (pH 7.4, 37°C); 0.00024 mM for 5,6-dimethoxy-2-(4-(2-(pyrrolidin-1-yl)acetyl)phenoxy)-indan-1-one (pH 7.4, 37°C); 0.000277 mM for 2-(4-(3-(diethylamino)propyl)phenoxy)-5,6-dimethoxyindan-1-one (pH 7.4, 37°C); 0.00028 mM for 2-(4(2-(diethylamino)acetyl)phenoxy)-5,6-dimethoxyindan-1-one (pH 7.4, 37°C); 0.000364 mM for 5,6-dimethoxy-2-(4-(2-(piperidin-1-yl)acetyl)phenoxy)-indan-1-one (pH 7.4, 37°C); 0.000415 mM for 5,6-dimethoxy-2-(4-(4-(pyrrolidin-1-yl)butyl)phenoxy)-indan-1-one (pH 7.4, 37°C); 0.000481 mM for 2-(4-(4-(diethylamino)butyl)phenoxy)-5,6-dimethoxyindan-1-one (pH 7.4, 37°C); 0.000529 mM for 5,6-dimethoxy-2-(4-(4-(piperidin-1-yl)butanoyl)phenoxy)-indan-1-one (pH 7.4, 37°C); 0.00064 mM for 5,6-dimethoxy-2-(4-(3-(piperidin-1-yl)propyl)phenoxy)-indan-1-one (pH 7.4, 37°C); 0.00071 mM for 2-(3-(2-(ethyl(methyl)amino)ethyl)phenoxy)-5,6-dimethoxy-indan-1-one (pH 7.4, 37°C); 0.000832 mM for 5,6-dimethoxy-2-(3-(3-(pyrrolidin-1-yl)propanoyl)phenoxy)-indan-1-one (pH 7.4, 37°C); 0.00155 mM for 5,6-dimethoxy-2-(3-(2-(piperidin-1-yl)ethyl)phenoxy)-indan-1-one (pH 7.4, 37°C); 0.00177 mM for 5,6-dimethoxy-2-(3-(2-(pyrrolidin-1-yl)ethyl)phenoxy)-indan-1-one (pH 7.4, 37°C); 0.00209 mM for 2-(3-(2-(diethylamino)ethyl)phenoxy)-5,6-dimethoxyindan-1-one (pH 7.4, 37°C); 0.00237 mM for 2-(3-(3-(diethylamino)propanoyl)phenoxy)-5,6-dimethoxy-indan-1-one (pH 7.4, 37°C)
Source tissue: brain cortex
pH optimum: 7.4 (assay at)
Temperature optimum: 37 °C (assay at)

Zhu, Y.; Xiao, K.; Ma, L.; Xiong, B.; Fu, Y.; Yu, H.; Wang, W.; Wang, X.; Hu, D.; Peng, H.; Li, J.; Gong, Q.; Chai, Q.; Tang, X.; Zhang, H.; Li, J.; Shen, J. Design, synthesis and biological evaluation of novel dual inhibitors of acetylcholinesterase and beta-secretase (2009), Bioorg. Med. Chem., 17, 1600-1613.
Organisms: Homo sapiens
Substrates and products: S-acetylthiocholine + H2O -> acetate + thiocholine (detection with 5,5'-dithio-bis-2-nitrobenzoic acid, i.e. DTNB)
Inhibitors (-): (1S,2R)-N-(1-benzyl-2-hydroxy-3-(S)-[2-(1-benzylpiperidin-4-yl)ethylamino]-propyl)-5-nitro-N'-[(R)-1-phenylethyl]isophthalamide; (1S,2R)-N-(1-benzyl-2-hydroxy-3-(S)-[2-(1-benzylpiperidin-4-yl)ethylamino]-propyl)-5-[methyl(methylsulfonyl)-amino]-N'-[(R)-1-(4-fluorophenyl)ethyl]isophthalamide; (1S,2R)-N-(1-benzyl-2-hydroxy-3-(S)-[2-(1-benzylpiperidin-4-yl)ethylamino]-propyl)-5-[methyl(methylsulfonyl)amino]-N-[(R)-1-phenylethyl]isophthalamide (shows inhibitory effects on beta amyloid production of amyloid precursor protein-transfected HEK293 cells and mild protective effect against hydrogen peroxide-induced cell injury); (1S,2R)-N-(1-benzyl-2-hydroxy-3-(S)-[2-(1-benzylpiperidin-4-yl)ethylamino]-propyl)-N',N'-dipropyl-5-nitroisophthalamide; (1S,2R)-N-(1-benzyl-2-hydroxy-3-(S)-[2-(1-benzylpiperidin-4-yl)ethylamino]-propyl)-N',N'-dipropyl-5-[methyl(methylsulfonyl)amino]isophthalamide; (1S,2R)-N-(1-benzyl-2-hydroxy-3-(S)-[2-(1-benzylpiperidin-4-yl)ethylamino]-propyl)-N',N'-dipropylisophthalamide; (1S,2R)-N-(1-benzyl-2-hydroxy-3-(S)-[2-(1-benzylpiperidin-4-yl)ethylamino]-propyl)-N'-[(R)-1-(4-fluorophenyl)ethyl]-5-nitroisophthalamide; (1S,2R)-N-(1-benzyl-2-hydroxy-3-(S)-[2-(1-benzylpiperidin-4-yl)ethylamino]-propyl)-N'-[(R)-1-(4-fluorophenyl)ethyl]-isophthalamide; (1S,2R)-N-(1-benzyl-2-hydroxy-3-(S)-[2-(1-benzylpiperidin-4-yl)ethylamino]-propyl)-N'-[(R)-1-phenylethyl]isophthalamide; donepezil (7.9% inhibition at 0.025 mM); N-((4S,5S,7R)-2-[7-(1-benzylpiperidin-4-yl)]carbamoyl-5-hydroxy-2-methyloct-4-yl)-5-[methyl(methylsulfonyl)amino]-N'-[(R)-1-phenyl ethyl]isophthalamide (48.7% inhibition at 0.025 mM); N-((4S,5S,7R)-2-[7-(1-benzylpiperidin-4-yl)]carbamoyl-5-hydroxy-2-methyloct-4-yl)-N'-[(R)-1-(4-fluorophenyl)ethyl]-5-[methyl(methylsulfonyl)amino]isophthalamide (47.5% inhibition at 0.025 mM); N-((4S,5S,7R)-2-[7-(1-benzylpiperidin-4-yl)]ethylcarbamoyl-5-hydroxy-2-methyloctan-4-yl)-N'-[(R)-1-(4-fluorophenyl)ethyl]-5-[methyl(methylsulfonyl)amino]isophthalamide (23.8% inhibition at 0.025 mM); N-((4S,5S,7R)-2-[7-(1-benzylpiperidin-4-yl)]methylcarbamoyl-5-hydroxy-2-methyloct-4-yl)-N'-[(R)-1-(4-fluorophenyl)ethyl]-5-[methyl(methylsulfonyl)amino]isophthalamide (45.9% inhibition at 0.025 mM); N-((4S,5S,7R)-2-[7-(4-benzylpiperazin-1-yl)]carbamoyl-5-hydroxy-2-methyloct-4-yl)-5-[methyl(methylsulfonyl)amino]-N'-[(R)-1-phenylethyl]isophthalamide (5.2% inhibition at 0.025 mM); N-([2S,3(R,S)]-2-[4-(1-benzylpiperidin-4-yl)]ethyl-carbamoyl-3-hydroxy-1-phenylbut-2-yl)-5-[methyl-(methylsulfonyl)amino]-N'-[(R)-1-phenylethyl]isophthalamide; N-([2S,3(R,S)]-2-[4-(1-benzylpiperidin-4-yl)]ethylcarbamoyl-3-hydroxy-1-phenylbut-2-yl)-N',N'-dipropyl-5-nitroisophthalamide; N-([2S,3(R,S)]-2-[4-(1-benzylpiperidin-4-yl)]ethylcarbamoyl-3-hydroxy-1-phenylbut-2-yl)-N'-[(R)-1-(4-fluorophenyl)ethyl]-5-[methyl(methylsulfonyl)amino]iso phthalamide
IC50: 0.00105 mM for (1S,2R)-N-(1-benzyl-2-hydroxy-3-(S)-[2-(1-benzylpiperidin-4-yl)ethylamino]-propyl)-N',N'-dipropyl-5-[methyl(methylsulfonyl)amino]isophthalamide (pH 8.0, 37°C); 0.00111 mM for N-([2S,3(R,S)]-2-[4-(1-benzylpiperidin-4-yl)]ethyl-carbamoyl-3-hydroxy-1-phenylbut-2-yl)-5-[methyl-(methylsulfonyl)amino]-N'-[(R)-1-phenylethyl]isophthalamide (pH 8.0, 37°C); 0.00127 mM for (1S,2R)-N-(1-benzyl-2-hydroxy-3-(S)-[2-(1-benzylpiperidin-4-yl)ethylamino]-propyl)-N',N'-dipropyl-5-nitroisophthalamide (pH 8.0, 37°C); 0.00135 mM for (1S,2R)-N-(1-benzyl-2-hydroxy-3-(S)-[2-(1-benzylpiperidin-4-yl)ethylamino]-propyl)-5-[methyl(methylsulfonyl)-amino]-N'-[(R)-1-(4-fluorophenyl)ethyl]isophthalamide (pH 8.0, 37°C); 0.00139 mM for N-([2S,3(R,S)]-2-[4-(1-benzylpiperidin-4-yl)]ethylcarbamoyl-3-hydroxy-1-phenylbut-2-yl)-N'-[(R)-1-(4-fluorophenyl)ethyl]-5-[methyl(methylsulfonyl)amino]iso phthalamide (pH 8.0, 37°C); 0.00168 mM for N-([2S,3(R,S)]-2-[4-(1-benzylpiperidin-4-yl)]ethylcarbamoyl-3-hydroxy-1-phenylbut-2-yl)-N',N'-dipropyl-5-nitroisophthalamide (pH 8.0, 37°C); 0.00183 mM for (1S,2R)-N-(1-benzyl-2-hydroxy-3-(S)-[2-(1-benzylpiperidin-4-yl)ethylamino]-propyl)-5-[methyl(methylsulfonyl)amino]-N-[(R)-1-phenylethyl]isophthalamide (pH 8.0, 37°C, in vitro AChE inhibition); 0.00209 mM for (1S,2R)-N-(1-benzyl-2-hydroxy-3-(S)-[2-(1-benzylpiperidin-4-yl)ethylamino]-propyl)-N'-[(R)-1-(4-fluorophenyl)ethyl]-5-nitroisophthalamide (pH 8.0, 37°C); 0.00228 mM for (1S,2R)-N-(1-benzyl-2-hydroxy-3-(S)-[2-(1-benzylpiperidin-4-yl)ethylamino]-propyl)-N',N'-dipropylisophthalamide (pH 8.0, 37°C); 0.00253 mM for (1S,2R)-N-(1-benzyl-2-hydroxy-3-(S)-[2-(1-benzylpiperidin-4-yl)ethylamino]-propyl)-5-nitro-N'-[(R)-1-phenylethyl]isophthalamide (pH 8.0, 37°C); 0.00306 mM for (1S,2R)-N-(1-benzyl-2-hydroxy-3-(S)-[2-(1-benzylpiperidin-4-yl)ethylamino]-propyl)-N'-[(R)-1-phenylethyl]isophthalamide (pH 8.0, 37°C); 0.0117 mM for (1S,2R)-N-(1-benzyl-2-hydroxy-3-(S)-[2-(1-benzylpiperidin-4-yl)ethylamino]-propyl)-N'-[(R)-1-(4-fluorophenyl)ethyl]-isophthalamide (pH 8.0, 37°C); 0.0987 mM for (1S,2R)-N-(1-benzyl-2-hydroxy-3-(S)-[2-(1-benzylpiperidin-4-yl)ethylamino]-propyl)-5-[methyl(methylsulfonyl)amino]-N-[(R)-1-phenylethyl]isophthalamide (in vivo in amyloid precursor protein-transfected HEK293 cells)
Source tissue: HEK-293 cell
pH optimum: 8 (assay at)
Temperature optimum: 37 °C (assay at)
Names used: AChE

Dastmalchi, K.; Ollilainen, V.; Lackman, P.; Gennaes, G.B.; Dorman, H.J.; Jaervinen, P.P.; Yli-Kauhaluoma, J.; Hiltunen, R. Acetylcholinesterase inhibitory guided fractionation of Melissa officinalis L. (2009), Bioorg. Med. Chem., 17, 867-871.
Organisms: Homo sapiens
Inhibitors (-): cis-rosmarinic acid (from extracts of Melissa officinalis leaves); Melissa officinalis leaf extract (most of the fractions show inhibitory activity and are more potent than the extract due to antagonistic and synergistic effects between various constituents within the plant extract, mass spectrometric analysis of the inhibitory extract fractions, overview); physostigmine; rosmarinic acid derivative (from extracts of Melissa officinalis leaves); trans-rosmarinic acid (from extracts of Melissa officinalis leaves)
pH optimum: 8 (assay at)

Berkov, S.; Codina, C.; Viladomat, F.; Bastida, J. N-Alkylated galanthamine derivatives: potent acetylcholinesterase inhibitors from Leucojum aestivum (2008), Bioorg. Med. Chem. Lett., 18, 2263-2266.
Organisms: Tetronarce californica
Inhibitors (-): epinorgalanthamine (isolated from mother liquors/waste material obtained after industrial production of galanthamine hydrobromide from Leucojum aestivum leaves); galanthamine (isolated from mother liquors/waste material obtained after industrial production of galanthamine hydrobromide from Leucojum aestivum leaves); lycorine (isolated from mother liquors/waste material obtained after industrial production of galanthamine hydrobromide from Leucojum aestivum leaves); inhibitor structural screening by GC-MS, binding structure, overview; N-(14-methylallyl)norgalanthamine (isolated from mother liquors/waste material obtained after industrial production of galanthamine hydrobromide from Leucojum aestivum leaves, structure determination by NMR spectroscopy); N-allylnorgalanthamine (isolated from mother liquors/waste material obtained after industrial production of galanthamine hydrobromide from Leucojum aestivum leaves, structure determination by NMR spectroscopy); narwedine (isolated from mother liquors/waste material obtained after industrial production of galanthamine hydrobromide from Leucojum aestivum leaves)
IC50: 0.00016 mM for N-(14-methylallyl)norgalanthamine; 0.00018 mM for N-allylnorgalanthamine; 0.00182 mM for galanthamine
Names used: AChE

Pan, L.; Tan, J.H.; Hou, J.Q.; Huang, S.L.; Gu, L.Q.; Huang, Z.S. Design, synthesis and evaluation of isaindigotone derivatives as acetylcholinesterase and butyrylcholinesterase inhibitors (2008), Bioorg. Med. Chem. Lett., 18, 3790-3793.
Organisms: Electrophorus electricus
Inhibitors (-): (3E)-3-([4-[2-(diethylamino)ethoxy]phenyl]methylidene)-2,3-dihydropyrrolo[2,1-b]quinazolin-9(1H)-one; (3E)-3-([4-[3-(diethylamino)propoxy]phenyl]methylidene)-2,3-dihydropyrrolo[2,1-b]quinazolin-9(1H)-one; (3E)-3-[(4-hydroxy-3,5-dimethoxyphenyl)methylidene]-2,3-dihydropyrrolo[2,1-b]quinazolin-9(1H)-one; (3E)-3-[(4-[2-[diethenyl(methylidene)-l5-azanyl]ethoxy]phenyl)methylidene]-2,3-dihydropyrrolo[2,1-b]quinazolin-9(1H)-one; (3E)-3-[(4-[3-[diethenyl(methylidene)-l5-azanyl]propoxy]phenyl)methylidene]-2,3-dihydropyrrolo[2,1-b]quinazolin-9(1H)-one; 2,3-dihydropyrrolo[2,1-b]quinazolin-9(1H)-one; 2-[(1-benzylpiperidin-4-yl)methyl]-5,6-dimethoxy-2,3-dihydro-1H-inden-1-one; 3-(4-propoxybenzyl)-2,3-dihydropyrrolo[2,1-b]quinazolin-9(1H)-one; 3-(4-[2-[diethenyl(methylidene)-l5-azanyl]ethoxy]benzyl)-2,3-dihydropyrrolo[2,1-b]quinazolin-9(1H)-one; 3-(4-[3-[diethenyl(methylidene)-l5-azanyl]propoxy]benzyl)-2,3-dihydropyrrolo[2,1-b]quinazolin-9(1H)-one; 3-[4-[3-(diethylamino)propoxy]benzyl]-2,3-dihydropyrrolo[2,1-b]quinazolin-9(1H)-one; selectivity and inhibitory potency of isaindigotone derivatives for inhibition of AChE; tacrine
IC50: 0.1 mM for tacrine; 0.16 mM for (3E)-3-[(4-[2-[diethenyl(methylidene)-l5-azanyl]ethoxy]phenyl)methylidene]-2,3-dihydropyrrolo[2,1-b]quinazolin-9(1H)-one; 0.48 mM for (3E)-3-([4-[2-(diethylamino)ethoxy]phenyl]methylidene)-2,3-dihydropyrrolo[2,1-b]quinazolin-9(1H)-one; 0.72 mM for (3E)-3-[(4-[3-[diethenyl(methylidene)-l5-azanyl]propoxy]phenyl)methylidene]-2,3-dihydropyrrolo[2,1-b]quinazolin-9(1H)-one; 0.75 mM for 3-(4-[2-[diethenyl(methylidene)-l5-azanyl]ethoxy]benzyl)-2,3-dihydropyrrolo[2,1-b]quinazolin-9(1H)-one; 1.62 mM for 3-(4-propoxybenzyl)-2,3-dihydropyrrolo[2,1-b]quinazolin-9(1H)-one; 2.41 mM for (3E)-3-([4-[3-(diethylamino)propoxy]phenyl]methylidene)-2,3-dihydropyrrolo[2,1-b]quinazolin-9(1H)-one; 5.58 mM for 3-(4-[3-[diethenyl(methylidene)-l5-azanyl]propoxy]benzyl)-2,3-dihydropyrrolo[2,1-b]quinazolin-9(1H)-one; 8.95 mM for 3-[4-[3-(diethylamino)propoxy]benzyl]-2,3-dihydropyrrolo[2,1-b]quinazolin-9(1H)-one
Names used: AChE

Lee, S.H.; Park, J.S.; Kim, S.K.; Ahn, C.B.; Je, J.Y. Chitooligosaccharides suppress the level of protein expression and acetylcholinesterase activity induced by Abeta25-35 in PC12 cells (2009), Bioorg. Med. Chem. Lett., 19, 860-862.
Organisms: Rattus norvegicus
Activators (+): beta-amyloid peptides Abeta25-35 induce AChE protein expression in PC12 cell lines
Inhibitors (-): chitooligosaccharides (90-COSs and 50-COSs are prepared from 90% and 50% deacetylated chitosan, cellular AChE activity is decreased with increasing concentration of 90-MMWCOS chitooligosaccharides in PC12 cell lines, the 90-COSs exhibit more potent AChE inhibitory activities compared to 50-COSs, while 90-MMWCOS, 1-5 kDa, in the 90COSs show the highest activity, overview)
Source tissue: PC-12 cell
Names used: AChE

Barshan-Tashnizi, M.; Ahmadian, S.; Niknam, K.; Torabi, S.F.; Ranaei-Siadat, S.O. Covalent immobilization of Drosophila acetylcholinesterase for biosensor applications (2008), Biotechnol. Appl. Biochem., 52, 257-264.
Organisms: Drosophila melanogaster
Substrates and products: S-acetylthiocholine + H2O -> acetate + thiocholine (detection with 5,5'-dithio-bis-2-nitrobenzoic acid, i.e. DTNB)
Inhibitors (-): paraoxon; Urea (the stability of the immobilized recombinant enzyme is 2.7fold increased compared to the soluble recombinant enzyme)
Specific activity: 26240 µmol/min/mg (purified recombinant immobilized enzyme); 36370 µmol/min/mg (purified recombinant enzyme)
Variants: immobilization of AChE on preactivated perlite, a porous silica matrix, by silanization and glutaraldehyde treatment, the immobilization leads to 30% reduced specific activity and improved enzyme stability, e.g. against urea, acetonitrile and temperature, immobilized enzymes retain 80% of its initial activity after 16 consecutive reactor batch cycles, overview
pH optimum: 7.4 (assay at)
Thermal stability: 50 °C (the stability of the immobilized recombinant enzyme is 8.7fold increased compared to the soluble recombinant enzyme); 60 °C (the stability of the immobilized recombinant enzyme is 17.7fold increased compared to the soluble recombinant enzyme)
Organic solvents: acetonitril (the stability of the immobilized recombinant enzyme is 1.7fold increased compared to the soluble recombinant enzyme)
Cloning: AChE expression in Spodoptera frugiperda Sf9 cells using the baculovirus transfection method
Purification: recombinant AChE from Spodoptera frugiperda Sf9 cells
Names used: AChE

Pavlov, V.A.; Parrish, W.R.; Rosas-Ballina, M.; Ochani, M.; Puerta, M.; Ochani, K.; Chavan, S.; Al-Abed, Y.; Tracey, K.J. Brain acetylcholinesterase activity controls systemic cytokine levels through the cholinergic anti-inflammatory pathway (2009), Brain Behav. Immun., 23, 41-45.
Organisms: Mus musculus
Protein: male BALB/c mice, C57BL/6 mice with a7nAChR deficiency and wild-type littermates
Natural substrates and products: brain acetylcholinesterase activity controls systemic cytokine levels through the cholinergic anti-inflammatory pathway, overview
Inhibitors (-): galanthamine (a competitive and reversible, specific inhibitor, crosses the blood brain barrier, significantly increases brain cholinergic network activity)
Source tissue: brain

BRENDA reference 691693
Organisms: Mus musculus
Source tissue: soleus
Variants: neuromuscular transmission during repetitive nerve stimulation is severely depressed in the AChE knockout mice, AChE deficiency phenotype, overview
Names used: AChE

Denker, E.; Chatonnet, A.; Rabet, N. Acetylcholinesterase activity in Clytia hemisphaerica (Cnidaria) (2008), Chem. Biol. Interact., 175, 125-128.
Organisms: Clytia hemisphaerica
Protein: Checx1 (B7ZF08), Checx2 (B7ZF09), Checx3 (B7ZF10) (Checx1 (B7ZF08): carboxylesterase 1 fragment; Checx2 (B7ZF09): carboxylesterase 2 fragment; Checx3 (B7ZF10): carboxylesterase 3 fragment)
Substrates and products: Checx1, Checx2, and Checx3 are three carboxylesterases, that perform the acetylcholineesterase reaction, overview; S-acetylthiocholine + H2O -> acetate + thiocholine (detection with 5,5'-dithio-bis-2-nitrobenzoic acid, i.e. DTNB)
pH optimum: 7 (assay at)
Names used: Checx1; Checx2; Checx3

Cheng, Y.H.; Cheng, X.L.; Radi?, Z.; McCammon, J.A. Acetylcholinesterase: mechanisms of covalent inhibition of H447I mutant determined by computational analyses (2008), Chem. Biol. Interact., 175, 196-199.
Organisms: Mus musculus
Protein: Ache (P21836)
Inhibitors (-): TFK+ (analysis of the inhibition mechanism by ab initio quantum mechanical/molecular mechanical approach and classical molecular dynamics simulations, overview); TFK0 (analysis of the inhibition mechanism by ab initio quantum mechanical/molecular mechanical approach and classical molecular dynamics simulations, overview)
Ki: inhibition kinetics of wild-type and knockout mutant enzyme
Variants: H447I (inhibitor TFK+ binding to the H447I mutant proceeds with a different reaction mechanism from the wild-type enzyme. A water molecule takes over the role of His447 and participates in the bond breaking and forming as a charge relayer. Unlike in the wild-type mAChE case, Glu334, a conserved residue from the catalytic triad, acts as a catalytic base in the reaction)

BRENDA reference 691742
Organisms: Electrophorus electricus
Protein: type V-S enzyme
Substrates and products: acetylthiocholine iodide + H2O -> acetate + thiocholine iodide (detection with 5,5'-dithio-bis-2-nitrobenzoic acid, i.e. DTNB)
Inhibitors (-): isosorbide di-(2-chlorobenzoate); isosorbide di-(3-chlorobenzoate); isosorbide di-(4-bromobenzoate); isosorbide di-(4-chlorobenzoate); binding structures and inhibitory potencies of isosorbide di-esters, that are mixed inhibitors of the enzyme forming a ternary enzyme-inhibitor-substrate complex, molecular modelling, overview. The di-esters dock within the butyrylcholinesterase gorge in a very different manner, with the ester side chain at the 5-position occupying the acyl pocket at residues Leu286 and Val288, and the 2-ester binding to Trp82. The carbonyl group of the 2-ester is susceptible to nucleophilic attack by Ser198 of the catalytic triad. The larger residues of the acyl pocket in acetylcholinesterase prevent binding in this manner
Ki: 0.0066 mM for isosorbide di-(4-chlorobenzoate); 0.0078 mM for isosorbide di-(3-chlorobenzoate); 0.0433 mM for isosorbide di-(2-chlorobenzoate); 0.1049 mM for isosorbide di-(4-bromobenzoate)
Source tissue: commercial preparation; electric organ
pH optimum: 8 (assay at)
Temperature optimum: 37 °C (assay at)
Names used: AChE

Jun, D.; Musilova, L.; Kuca, K.; Kassa, J.; Bajgar, J. Potency of several oximes to reactivate human acetylcholinesterase and butyrylcholinesterase inhibited by paraoxon in vitro (2008), Chem. Biol. Interact., 175, 421-424.
Organisms: Homo sapiens
Inhibitors (-): chlorpyrifos; malathion; paraoxon (activity of cholinesterase reactivators pralidoxime, obidoxime, trimedoxime, methoxime and H-oxime HI-6, i.e. 1-(4-hydroxyiminomethylpyridinium)-3-(4-carbamoylpyridinium)-2-oxapropane dichloride, in reactivation of plasma AChE inhibited by pesticide paraoxon, efficacies, none of tested oximes surpassed 25% of AChE reactivation, overview); parathion; sarin; Tabun; VX (nerve agent) (i.e. S-[2-(diisopropylamino)ethyl]-O-ethylmethylphosphonothionate, a nerve agent)
Localisation: extracellular
Source tissue: serum
Names used: AChE

Rizzo, S.; Cavalli, A.; Ceccarini, L.; Bartolini, M.; Belluti, F.; Bisi, A.; Andrisano, V.; Recanatini, M.; Rampa, A. Structure-activity relationships and binding mode in the human acetylcholinesterase active site of pseudo-irreversible inhibitors related to xanthostigmine (2009), ChemMedChem, 4, 670-679.
Organisms: Homo sapiens
Substrates and products: S-acetylthiocholine iodide + H2O -> acetate + thiocholine iodide (detection with 5,5'-dithio-bis-2-nitrobenzoic acid, i.e. DTNB)
Inhibitors (-): 2,3-dimethoxy-6-methyl-9H-xanthen-9-one; 2-(3-methylphenyl)-4H-chromen-4-one; 2-(4-methylphenyl)-4H-chromen-4-one; 3-(3-methylphenyl)-2H-chromen-2-one; 3-(4-methylphenyl)-2H-chromen-2-one; 3-([7-[methyl(3-[[(methylamino)oxy]carbonyl]benzyl)amino]heptyl]oxy)-9H-xanthen-9-one; 3-methoxy-6-methyl-9H-xanthen-9-one; 3-methyl-2-(4-methylphenyl)-4H-chromen-4-one; 6,7-dimethoxy-2-(3-methylphenyl)-4H-chromen-4-one; 6,7-dimethoxy-3-(3-methylphenyl)-2H-chromen-2-one; 6,7-dimethoxy-3-(4-methylphenyl)-2H-chromen-2-one; 6-methoxy-2-(3-methylphenyl)-4H-chromen-4-one; 6-methoxy-2-(4-methylphenyl)-4H-chromen-4-one; 6-methoxy-3-(3-methylphenyl)-2H-chromen-2-one; 6-methoxy-3-(4-methylphenyl)-2H-chromen-2-one; 7-methoxy-2-(3-methylphenyl)-4H-chromen-4-one; 7-methoxy-2-(4-methylphenyl)-4H-chromen-4-one; 7-methoxy-3-(3-methylphenyl)-2H-chromen-2-one; 7-methoxy-3-(4-methylphenyl)-2H-chromen-2-one; AP2238; donepezil; inhibitor structure-activity relationships, simulation of pseudo-irreversible AChE covalent inhibitors, overview; N-methyl-N-(3-carbamoyloxyphenyl)methyl-amino inhibitor; phenylcoumarin; xanthostigmine (three-dimensional model of the quaternary complex between AChE and xanthostigmine)
IC50: 0.0000003 mM for xanthostigmine; 0.00000032 mM for 3-([7-[methyl(3-[[(methylamino)oxy]carbonyl]benzyl)amino]heptyl]oxy)-9H-xanthen-9-one (pH 8.0, 37°C); 0.00000051 mM for 7-methoxy-2-(3-methylphenyl)-4H-chromen-4-one (pH 8.0, 37°C); 0.00000052 mM for 2-(3-methylphenyl)-4H-chromen-4-one (pH 8.0, 37°C); 0.00000063 mM for 6-methoxy-2-(4-methylphenyl)-4H-chromen-4-one (pH 8.0, 37°C); 0.00000072 mM for 7-methoxy-2-(4-methylphenyl)-4H-chromen-4-one (pH 8.0, 37°C); 0.00000073 mM for 2-(4-methylphenyl)-4H-chromen-4-one (pH 8.0, 37°C); 0.00000076 mM for 6-methoxy-2-(3-methylphenyl)-4H-chromen-4-one (pH 8.0, 37°C); 0.00000085 mM for 3-methoxy-6-methyl-9H-xanthen-9-one (pH 8.0, 37°C); 0.0000012 mM for 3-(4-methylphenyl)-2H-chromen-2-one (pH 8.0, 37°C); 0.00000131 mM for 6,7-dimethoxy-2-(3-methylphenyl)-4H-chromen-4-one (pH 8.0, 37°C); 0.00000156 mM for 2,3-dimethoxy-6-methyl-9H-xanthen-9-one (pH 8.0, 37°C); 0.00000176 mM for 3-methyl-2-(4-methylphenyl)-4H-chromen-4-one (pH 8.0, 37°C); 0.0000027 mM for 7-methoxy-3-(3-methylphenyl)-2H-chromen-2-one (pH 8.0, 37°C); 0.00000316 mM for 6,7-dimethoxy-3-(3-methylphenyl)-2H-chromen-2-one (pH 8.0, 37°C); 0.0000036 mM for 3-(3-methylphenyl)-2H-chromen-2-one (pH 8.0, 37°C); 0.000004 mM for 6-methoxy-3-(4-methylphenyl)-2H-chromen-2-one (pH 8.0, 37°C); 0.0000056 mM for 7-methoxy-3-(4-methylphenyl)-2H-chromen-2-one (pH 8.0, 37°C); 0.000006 mM for 6-methoxy-3-(3-methylphenyl)-2H-chromen-2-one (pH 8.0, 37°C); 0.0000109 mM for 6,7-dimethoxy-3-(4-methylphenyl)-2H-chromen-2-one (pH 8.0, 37°C)
Localisation: extracellular
Source tissue: commercial preparation (recombinant serum enzyme); serum
pH optimum: 8 (assay at)
Temperature optimum: 37 °C (assay at)
Names used: AChE

Loizzo, M.R.; Tundis, R.; Menichini, F.; Menichini, F. Natural products and their derivatives as cholinesterase inhibitors in the treatment of neurodegenerative disorders: an update (2008), Curr. Med. Chem., 15, 1209-1228.
Organisms: Electrophorus electricus, Homo sapiens
Natural substrates and products: inhibition of AChE, along with the butyrylcholinesterase, and restoration of acetylcholine is a therapeutic strategy in treatment of Alzheimer's disease and other forms of dementia [Homo sapiens]
Inhibitors (-): (+)-7-deoxy-O6-buxafurandiene (isolated from Buxus hyrcana) [Electrophorus electricus]; (+)-benzoylbuxidienine (isolated from Buxus hyrcana) [Electrophorus electricus]; (+)-buxapapillinine (isolated from Buxus hyrcana) [Electrophorus electricus]; (+)-buxaquamarine (isolated from Buxus hyrcana) [Electrophorus electricus]; (+)-irehine (isolated from Buxus hyrcana) [Electrophorus electricus]; (+)-O6-buxafurandiene (isolated from Buxus hyrcana) [Electrophorus electricus]; (-)-10,10-dimethylhuperzine A [Electrophorus electricus]; (-)-3-O-acetyl-spectaline (isolated from flowers of Senna spectabilis) [Electrophorus electricus]; (-)-galanthamine (isolated from Galanthus woronowii) [Electrophorus electricus]; (-)-phenserine [Electrophorus electricus]; (-)-spectaline (isolated from flowers of Senna spectabilis) [Electrophorus electricus]; (1alpha,3beta,22R)-stigmast-5-ene-1,3,22-triol (i.e. haloxysterol A, isolated from Haloxylon recurvum) [Electrophorus electricus]; (1alpha,3beta,22R)-stigmasta-4,6-diene-1,3,22-triol (i.e. haloxysterol B, isolated from Haloxylon recurvum) [Electrophorus electricus]; (1alpha,3beta,5alpha,6beta,22R)-stigmastane-1,3,5,6,22-pentol (i.e. haloxysterol D, isolated from Haloxylon recurvum) [Electrophorus electricus]; (1S,2S,11bS)-4-[2-(acetyloxy)ethyl]-5-methyl-1,2,3,4,4a,5,6,11b-octahydro[1,3]dioxolo[4,5-j]phenanthridine-1,2-diyl diacetate [Electrophorus electricus]; (1S,2S,11bS)-4-[2-(acetyloxy)ethyl]-5-methyl-1,2,4a,5,6,11b-hexahydro[1,3]dioxolo[4,5-j]phenanthridine-1,2-diyl diacetate [Electrophorus electricus]; (22R)-22-hydroxystigmasta-4,9(11)-dien-3-one (i.e. haloxysterol C, isolated from Haloxylon recurvum) [Electrophorus electricus]; (24S)-ethylcholesta-7,9(11),22(E)-triene-3beta-ol (isolated from Haloxylon recurvum) [Electrophorus electricus]; (2E)-1,3-diphenylprop-2-en-1-one [Electrophorus electricus]; (2E)-1-(5-chloro-2-hydroxyphenyl)-3-(4-chlorophenyl)prop-2-en-1-one [Electrophorus electricus]; (2E)-3-(2-hydroxyphenyl)-1-phenylprop-2-en-1-one [Electrophorus electricus]; (2E)-3-(3,4-dimethoxyphenyl)-1-phenylprop-2-en-1-one [Electrophorus electricus]; (2E)-3-(3-hydroxyphenyl)-1-phenylprop-2-en-1-one [Electrophorus electricus]; (2E)-3-(4-hydroxyphenyl)-1-phenylprop-2-en-1-one [Electrophorus electricus]; (2E)-3-(4-methoxyphenyl)-1-phenylprop-2-en-1-one [Electrophorus electricus]; (3,4-dimethoxyphenyl)(6,7-dimethoxy-1,2,3,4-tetrahydroisoquinolin-1-yl)methanol [Electrophorus electricus]; (3aS,8aR)-1,3a,8-trimethyl-1,2,3,3a,8,8a-hexahydropyrrolo[2,3-b]indol-5-yl (2,3-dimethylphenyl)carbamate [Electrophorus electricus]; (3aS,8aR)-1,3a,8-trimethyl-1,2,3,3a,8,8a-hexahydropyrrolo[2,3-b]indol-5-yl (2,4,6-trimethylphenyl)carbamate [Electrophorus electricus]; (3aS,8aR)-1,3a,8-trimethyl-1,2,3,3a,8,8a-hexahydropyrrolo[2,3-b]indol-5-yl (2,4-dimethylphenyl)carbamate [Electrophorus electricus]; (3aS,8aR)-1,3a,8-trimethyl-1,2,3,3a,8,8a-hexahydropyrrolo[2,3-b]indol-5-yl (2,5-dimethylphenyl)carbamate [Electrophorus electricus]; (3aS,8aR)-1,3a,8-trimethyl-1,2,3,3a,8,8a-hexahydropyrrolo[2,3-b]indol-5-yl (2,6-dimethylphenyl)carbamate [Electrophorus electricus]; (3aS,8aR)-1,3a,8-trimethyl-1,2,3,3a,8,8a-hexahydropyrrolo[2,3-b]indol-5-yl (2-ethylphenyl)carbamate [Electrophorus electricus]; (3aS,8aR)-1,3a,8-trimethyl-1,2,3,3a,8,8a-hexahydropyrrolo[2,3-b]indol-5-yl (3,4-dimethylphenyl)carbamate [Electrophorus electricus]; (3aS,8aR)-1,3a,8-trimethyl-1,2,3,3a,8,8a-hexahydropyrrolo[2,3-b]indol-5-yl (3-methylphenyl)carbamate [Electrophorus electricus]; (3aS,8aR)-1,3a,8-trimethyl-1,2,3,3a,8,8a-hexahydropyrrolo[2,3-b]indol-5-yl (4-methylphenyl)carbamate [Electrophorus electricus]; (3beta,4beta,5beta,6beta,8xi,9xi,14xi,17xi,22R)-4,28-dihydroxy-3-methoxy-1,26-dioxo-5,6:22,26-diepoxyergost-24-en-19-oic acid [Electrophorus electricus]; (3beta,4beta,5beta,6beta,8xi,9xi,14xi,17xi,22R)-4,28-dihydroxy-3-methoxy-5,6:22,26-diepoxyergost-24-ene-1,26-dione [Electrophorus electricus]; (3beta,4beta,6beta,8xi,9xi,14xi,17xi,22R)-4,6,27-trihydroxy-3-methoxy-22,26-epoxyergost-24-ene-1,26-dione [Electrophorus electricus]
Inhibitors (-): (3R,4aS,9bS)-9-(chloromethyl)-9b-[2-[(ethoxycarbonyl)(methyl)amino]ethyl]-6-methoxy-3,4,4a,9b-tetrahydrodibenzo[b,d]furan-3-yl ethyl carbonate [Electrophorus electricus]; (4aS,6R,8aS)-3-methoxy-11-methyl-5,6,10,11,13,14-hexahydro-4aH,9H-[1]benzofuro[3a,3,2-gh][3,4]benzoxazonin-6-ol [Electrophorus electricus]; (4aS,6R,8aS)-3-methoxy-11-[8-[(4aS,6R,8aS)-3-methoxy-6-methyl-5,6,9,10-tetrahydro-4aH-[1]benzofuro[3a,3,2-ef][2]benzazepin-11(12H)-yl]octyl]-5,6,9,10,11,12-hexahydro-4aH-[1]benzofuro[3a,3,2-ef][2]benzazepin-6-ol [Electrophorus electricus]; (4aS,6R,8aS)-3-[[12-(1,3-dioxo-1,3-dihydro-2H-isoindol-2-yl)dodecyl]oxy]-6-hydroxy-11-methyl-5,6,9,10-tetrahydro-4aH-[1]benzofuro[3a,3,2-ef][2]benzazepin-11-ium [Electrophorus electricus]; (4aS,6R,8aS)-3-[[8-(1,3-dioxo-1,3-dihydro-2H-isoindol-2-yl)octyl]oxy]-6-hydroxy-11-methyl-5,6,9,10-tetrahydro-4aH-[1]benzofuro[3a,3,2-ef][2]benzazepin-11-ium [Electrophorus electricus]; (4aS,6R,8aS)-6-hydroxy-3-methoxy-11-[10-[(4aS,6R,8aS)-3-methoxy-6-methyl-5,6,9,10-tetrahydro-4aH-[1]benzofuro[3a,3,2-ef][2]benzazepin-11(12H)-yl]decyl]-5,6,9,10-tetrahydro-4aH-[1]benzofuro[3a,3,2-ef][2]benzazepin-11-ium [Electrophorus electricus]; (4aS,6R,8aS)-6-hydroxy-3-methoxy-11-[8-[(4aS,6R,8aS)-3-methoxy-6-methyl-5,6,9,10-tetrahydro-4aH-[1]benzofuro[3a,3,2-ef][2]benzazepin-11(12H)-yl]octyl]-5,6,9,10-tetrahydro-4aH-[1]benzofuro[3a,3,2-ef][2]benzazepin-11-ium [Electrophorus electricus]; (4aS,6R,8aS)-6-hydroxy-3-methyl-11-(10-phenyldecyl)-5,6,9,10-tetrahydro-4aH-[1]benzofuro[3a,3,2-ef][2]benzazepin-11-ium [Electrophorus electricus]; (4aS,6R,8aS)-6-hydroxy-3-methyl-11-(8-phenyloctyl)-5,6,9,10-tetrahydro-4aH-[1]benzofuro[3a,3,2-ef][2]benzazepin-11-ium [Electrophorus electricus]; (4beta,5beta,6beta,8xi,9xi,14xi,17xi,22R)-4,27-dihydroxy-5,6:22,26-diepoxyergosta-2,24-diene-1,26-dione [Electrophorus electricus]; (5alpha,6alpha,7alpha,8xi,9xi,14xi,17xi,22R)-5-hydroxy-20-methyl-6,7:22,26-diepoxyergosta-2,24-diene-1,26-dione [Electrophorus electricus]; (6,7-dimethoxyisoquinolin-1-yl)(2-methoxyphenyl)methanol [Electrophorus electricus]; (6,7-dimethoxyisoquinolin-1-yl)(3,4-dimethoxyphenyl)methanol [Electrophorus electricus]; (6,7-dimethoxyisoquinolin-1-yl)(3,4-dimethoxyphenyl)methanone [Electrophorus electricus]; (8Z)-5,6-dihydro-8H-isoquino[1,2b]quinazolin-8-imine [Electrophorus electricus]; 1,2,11,12-tetramethoxy-7-methyl-5,6-dihydro-4H,8H-pyrido[3,2,1-de]phenanthridinium [Electrophorus electricus]; 1,2,3,10,11-pentamethoxy-7-(methoxycarbonyl)-5,6-dihydro-4H,8H-pyrido[3,2,1-de]phenanthridinium [Electrophorus electricus]; 1,2,3,4,9,9a-hexahydroacridin-9-amine [Electrophorus electricus]; 1,2-diacetyllycorine [Electrophorus electricus]; 1,5,6-trimethyl-9-oxo-7H,9H-pyrano[3,4,5-ij]isoquinolin-1-ium [Electrophorus electricus]; 1,8-cineole (isolated from Melaleuca atlernifolia) [Electrophorus electricus]; 1-(3,4-dimethoxybenzyl)-6,7-dimethoxy-2-methyl-1,2,3,4-tetrahydroisoquinoline [Electrophorus electricus]; 1-(3,4-dimethoxybenzyl)-6,7-dimethoxy-2-methylisoquinolinium [Electrophorus electricus]; 1-(3,4-dimethoxybenzyl)-6,7-dimethoxyisoquinoline [Electrophorus electricus]; 1-epideacetylbowdensine [Electrophorus electricus]; 1-methyl-1-[2-oxo-3-(7-oxo-7H-dibenzo[de,h]quinolin-9-yl)propyl]pyrrolidinium [Electrophorus electricus]; 1-methyl-1-[3-oxo-4-(7-oxo-7H-dibenzo[de,h]quinolin-9-yl)butyl]pyrrolidinium [Electrophorus electricus]; 1-methyl-1-[4-oxo-5-(7-oxo-7H-dibenzo[de,h]quinolin-9-yl)pentyl]pyrrolidinium [Electrophorus electricus]; 1-methyl-4,5-dihydro[1,3]dioxolo[4,5-j]pyrrolo[3,2,1-de]phenanthridin-6-ium-2-olate [Electrophorus electricus]; 12-n-butoxy-demethoxykesselringine [Electrophorus electricus]; 13-methyl-5,8-dihydro-6H isoquino[1,2b]quinazolin-13-ium chloride [Electrophorus electricus]; 13-methyl-5,8-dihydro-6H-isoquino[1,2b]quinazolin-13-ium chloride [Electrophorus electricus]; 14-ethoxy-14-oxogalanthamine [Electrophorus electricus]; 19,20-dihydroervahanin A [Electrophorus electricus]; 19,20-dihydrotabernamine [Electrophorus electricus]